superpathway of the 3-hydroxypropanoate cycle

Source: MetaCyc pathway diagram

Identifier: PWY-7024

Processes:
1. hydrogencarbonate + ATP + propanoyl-CoA <=> H+ + ADP + (S)-methylmalonyl-CoA + phosphate
   catalysed by: acyl CoA carboxylase (PccB, AccB, AccC); propionyl-CoA carboxylase (propionyl-CoA carboxylase β subunit, propionyl-CoA carboxylase α subunit); propionyl-CoA carboxylase (Propionyl-CoA carboxylase beta chain, mitochondrial, Propionyl-CoA carboxylase alpha chain, mitochondrial); propionyl-CoA carboxylase (PccA, PccB); propionyl-CoA carboxylase [mitochondrial matrix] (inhibited by Na+ [mitochondrial matrix], K+ [mitochondrial matrix]); acyl CoA carboxylase holoenzyme (acyl CoA carboxylase biotin carboxylase subunit, acyl CoA carboxylase carboxyltransferase subunit, acyl CoA carboxylase biotin carboxyl carrier protein subunit) (needs or is activated by biotin) (inhibited by malonyl-CoA, coenzyme A, succinyl-CoA); PccB; propionyl-CoA carboxylase (propionyl-CoA carboxylase α subunit, propionyl-CoA carboxylase β subunit)
2. (S)-methylmalonyl-CoA <=> (R)-methylmalonyl-CoA
   catalysed by: Epi; methylmalonyl CoA epimerase; DL-methylmalonyl-CoA racemase (needs or is activated by Fe2+, succinyl-CoA, Mn2+, Co2+) (inhibited by EDTA, Cd2+, coenzyme A, Zn2+, propanoyl-CoA, Cu2+, malonyl-CoA, acetyl-CoA, glutaryl-CoA, octanoyl-CoA, butanoyl-CoA); methylmalonyl-CoA epimerase; methylmalonyl-CoA epimerase [mitochondrial matrix]
3. (R)-methylmalonyl-CoA <=> succinyl-CoA
   catalysed by: methylmalonyl-CoA mutase [mitochondrion]; methylmalonyl-CoA mutase; methylmalonyl-CoA mutase (methylmalonyl-CoA mutase α subunit, methylmalonyl-CoA mutase β subunit); ScpA (needs or is activated by adenosylcobalamin) (inhibited by Zn2+, Mn2+); methylmalonyl-CoA mutase (methylmalonyl-CoA mutase large subunit, methylmalonyl-CoA mutase small subunit); methylmalonyl-CoA mutase (MutA, MutB); McmA; MCM
4. succinyl-CoA + (S)-malate <=> (S)-malyl-CoA + succinate
   catalysed by: succinyl CoA:L-malate CoA transferase (SmtB, SmtA)
5. (S)-malyl-CoA <=> acetyl-CoA + glyoxylate
   catalysed by: L-malyl-CoA/β-methylmalyl-CoA lyase; MclA (needs or is activated by Mg2+) (inhibited by (R)-malyl-CoA); MclA (needs or is activated by Mg2+); AceB; β-methylmalyl-CoA lyase / malyl-CoA lyase (needs or is activated by Mn2+); Mcl
6. 2-methylfumaryl-CoA <=> 3-methylfumaryl-CoA
   catalysed by: Mct
7. 3-methylfumaryl-CoA + H2O => (3S)-citramalyl-CoA
   catalysed by: Meh
8. (3S)-citramalyl-CoA => pyruvate + acetyl-CoA
   catalysed by: citramalyl-S-[acp] lyase; citramalyl-CoA lyase; MclA
9. hydrogencarbonate + a [biotin carboxyl-carrier-protein dimer]-N6-biotinyl-L-lysine + ATP => a [carboxyl-carrier protein dimer]-N6-carboxybiotinyl-L-lysine + phosphate + H+ + ADP
   catalysed by: AccC; AccC (inhibited by biotin, phosphonoacetate); biotin carboxylase; acyl CoA carboxylase (PccB, AccB, AccC); acetyl-CoA carboxylase 2; acyl CoA carboxylase holoenzyme (acyl CoA carboxylase biotin carboxylase subunit, acyl CoA carboxylase carboxyltransferase subunit, acyl CoA carboxylase biotin carboxyl carrier protein subunit); acetyl-CoA carboxylase 1
10. a [carboxyl-carrier protein dimer]-N6-carboxybiotinyl-L-lysine + acetyl-CoA => a [biotin carboxyl-carrier-protein dimer]-N6-biotinyl-L-lysine + malonyl-CoA
   catalysed by: acetyl-CoA carboxyltransferase (AccA, AccD) (inhibited by dethiobiotin, moiramide B, a pyrrolidine dione, an acyl-[acyl-carrier protein]); acetyl-CoA carboxylase 2; acyl CoA carboxylase holoenzyme (acyl CoA carboxylase biotin carboxylase subunit, acyl CoA carboxylase carboxyltransferase subunit, acyl CoA carboxylase biotin carboxyl carrier protein subunit); acetyl-CoA carboxyltransferase (acetyl-CoA carboxyltransferase β subunit, At2g38040); acetyl-CoA carboxyltransferase (AccD, AccA); acetyl-/propionyl-coenzyme A carboxylase (AccA3, AccD6); acetyl-CoA carboxylase 1; acyl CoA carboxylase (PccB, AccB, AccC) (needs or is activated by Mg2+) (inhibited by malonyl-CoA, (R)-methylmalonyl-CoA, succinyl-CoA, coenzyme A)
11. NADPH + H+ + malonyl-CoA <=> coenzyme A + NADP+ + 3-oxopropanoate
   catalysed by: Mcr (needs or is activated by dithioerythritol, Mg2+) (inhibited by iodoacetamide); Mcr (needs or is activated by Mg2+, Ca2+, Fe2+); malonyl-coenzyme A reductase / succinyl-CoA reductase
12. H+ + 3-oxopropanoate + NADPH => NADP+ + 3-hydroxypropanoate
   catalysed by: YdfG; Mcr; NADP-dependent malonate semialdehyde reductase
13. coenzyme A + ATP + 3-hydroxypropanoate => 3-hydroxypropanoyl-CoA + diphosphate + AMP
   catalysed by: 3-hydroxypropionyl-CoA synthetase (AMP-forming); Pcs
14. 3-hydroxypropanoyl-CoA => H2O + acryloyl-CoA
   catalysed by: 3-hydroxypropionyl-CoA dehydratase; Pcs
15. H+ + NADPH + acryloyl-CoA => NADP+ + propanoyl-CoA
   catalysed by: YhdH; Pcs; Acr
16. glyoxylate + propanoyl-CoA <=> (2R,3S)-β-methylmalyl-CoA
   catalysed by: L-malyl-CoA/β-methylmalyl-CoA lyase; Mcl; MclA (needs or is activated by Mg2+); β-methylmalyl-CoA lyase / malyl-CoA lyase
17. (2R,3S)-β-methylmalyl-CoA <=> 2-methylfumaryl-CoA + H2O
   catalysed by: Mch
18. hydrogencarbonate + H+ <=> CO2 + H2O
   catalysed by: CA-I [extracellular region]; Cab; β-carbonic anhydrase; carbonate dehydratase [chloroplast]; CynT (needs or is activated by Zn2+) (inhibited by acetazolamide, cyanate)
